One subsystem of  (BioModels MODEL2408040001), a genome-scale metabolic model of an unnamed organism: 10 reactions and 25 genes.

1. fumarase, EC 4.2.1.2
   H2O + Fumarate <-> L-Malate  (cytoplasm)
   Genes: SCO5042 or SCO5044

2. malate dehydrogenase, EC 1.1.1.37
   Nicotinamide adenine dinucleotide + L-Malate <-> H+ + Nicotinamide adenine dinucleotide - reduced + Oxaloacetate  (cytoplasm)
   Genes: SCO4827

3. citrate synthase, EC 2.3.3.1
   H2O + Acetyl-CoA + Oxaloacetate -> Coenzyme A + H+ + Citrate  (cytoplasm)
   Genes: SCO2736 or SCO4388 or SCO5832

4. aconitase (half-reaction A, Citrate hydro-lyase), EC 4.2.1.3
   Citrate <-> H2O + cis-Aconitate  (cytoplasm)
   Genes: SCO5999

5. aconitase (half-reaction B, Isocitrate hydro-lyase), EC 4.2.1.3
   H2O + cis-Aconitate <-> Isocitrate  (cytoplasm)
   Genes: SCO5999

6. isocitrate dehydrogenase (NADP), EC 1.1.1.42
   Nicotinamide adenine dinucleotide phosphate + Isocitrate <-> Nicotinamide adenine dinucleotide phosphate - reduced + CO2 + 2-Oxoglutarate  (cytoplasm)
   Genes: SCO7000

7. 2-Oxogluterate dehydrogenase, EC 1.2.1.52, 1.2.4.2, 1.8.1.4
   Coenzyme A + Nicotinamide adenine dinucleotide + 2-Oxoglutarate -> Nicotinamide adenine dinucleotide - reduced + CO2 + Succinyl-CoA  (cytoplasm)
   Genes: SCO5281 and (SCO2181 or SCO7123) and (SCO0884 or SCO2180 or SCO4919)

8. succinyl-CoA synthetase (ADP-forming), EC 6.2.1.5
   Coenzyme A + ATP + Succinate <-> Succinyl-CoA + ADP + Phosphate  (cytoplasm)
   Genes: (SCO4808 and SCO4809) or (SCO6585 and SCO6586)

9. 2-Oxogluterate dehydrogenase (NADP via ferredoxin)
   Coenzyme A + Nicotinamide adenine dinucleotide phosphate + 2-Oxoglutarate -> Nicotinamide adenine dinucleotide phosphate - reduced + CO2 + Succinyl-CoA  (cytoplasm)
   Genes: ((SCO4594 and SCO4595) or (SCO6269 and SCO6270)) and SCO0681

10. Citrate lyase, EC 4.1.3.6
   Citrate -> Oxaloacetate + Acetate  (cytoplasm)
   Genes: SCO2033 or SCO6471

Subsystem: Citric Acid Cycle